# urease subunit beta
KEGG ortholog K01429
Symbol: ureB
EC: 3.5.1.5

[Reactions catalysed]
- Urea + H2O <=> CO2 + 2 Ammonia (R00131)
- Urea + 2 H2O <=> HCO3- + 2 Ammonia (R13420)

[Pathways]
- Arginine biosynthesis (map00220)
- Purine metabolism (map00230)
- Atrazine degradation (map00791)
- Metabolic pathways (map01100)
- Microbial metabolism in diverse environments (map01120)

[Functional classification]
- Enzymes > 3. Hydrolases > 3.5  Acting on carbon-nitrogen bonds, other than peptide bonds > 3.5.1  In linear amides > 3.5.1.5  urease

[Genes in model organisms]
- Bacillus subtilis subsp. subtilis 168: ureB
- Mycobacterium tuberculosis H37Rv: ureB
- Pseudomonas aeruginosa PAO1: ureB
- Synechocystis sp. PCC 6803: ureB

[Cross-references]
- COG: COG0832
- GO: 0009039

[References]
- Cruz-Ramos H et al. The Bacillus subtilis ureABC operon. J Bacteriol 179:3371-3 (1997) PMID:9150240
